Decrease, dopa decarboxylase
Key event 2052, AOP-Wiki

Level of organisation: Cellular
Upstream events: Decrease, Tyrosine
Downstream events: Increase, Defects in tanning of new cuticle

Part of:
- Doda decarboxylase leading to mortality (AOP 466, as key event)